Organism: Mus musculus
Source: CORUM
Cell line: AtT-20 cells
Purification: anti bait coimmunoprecipitation;  anti tag coimmunoprecipitation
Reference: PMID 15701640

Subunits (3):
- Neurod1 (neurogenic differentiation 1): Neurogenic differentiation factor 1 
- Nr4a1 (nuclear receptor subfamily 4, group A, member 1): Nuclear receptor subfamily 4 group A member 1 
- Rbl1 (RB transcriptional corepressor like 1): Retinoblastoma-like protein 1

Complex: Rb-NeuroD1-Ngfi-B complex
Rb provides a bridge to bring together NGFI-B and NeuroD1 within a trimeric complex.
Functions: regulation of RNA biosynthetic process; regulation of transcription, DNA-templated; DNA binding
